Organism: Halorhodospira halophila (strain DSM 244 / SL1) (Ectothiorhodospira halophila (strain DSM 244 / SL1))

Sub-pathway: isopentenyl diphosphate from 1-deoxy-D-xylulose 5-phosphate
Step 2 of 6: 2-C-methyl-D-erythritol 4-phosphate cytidylyltransferase, gene ispD (Hhal_1435), UniProt A1WWZ0, EC 2.7.7.60
  2-C-methyl-D-erythritol 4-phosphate + CTP + H(+) = 4-CDP-2-C-methyl-D-erythritol + diphosphate [RHEA:13429]
  Function: Catalyzes the formation of 4-diphosphocytidyl-2-C-methyl-D-erythritol from CTP and 2-C-methyl-D-erythritol 4-phosphate (MEP).
  Evidence for the pathway: by sequence model
Step 3 of 6: 4-diphosphocytidyl-2-C-methyl-D-erythritol kinase, gene ispE (Hhal_0990), UniProt A1WVQ4, EC 2.7.1.148
  4-CDP-2-C-methyl-D-erythritol + ATP = 4-CDP-2-C-methyl-D-erythritol 2-phosphate + ADP + H(+) [RHEA:18437]
  Function: Catalyzes the phosphorylation of the position 2 hydroxy group of 4-diphosphocytidyl-2C-methyl-D-erythritol.
  Evidence for the pathway: by sequence model
Step 4 of 6: 2-C-methyl-D-erythritol 2,4-cyclodiphosphate synthase, gene ispF (Hhal_1434), UniProt A1WWY9, EC 4.6.1.12
  4-CDP-2-C-methyl-D-erythritol 2-phosphate = 2-C-methyl-D-erythritol 2,4-cyclic diphosphate + CMP [RHEA:23864]
  Cofactors: a divalent metal cation
  Function: Involved in the biosynthesis of isopentenyl diphosphate (IPP) and dimethylallyl diphosphate (DMAPP), two major building blocks of isoprenoid compounds. Catalyzes the conversion of 4-diphosphocytidyl-2-C-methyl-D-erythritol 2-phosphate (CDP-ME2P) to 2-C-methyl-D-erythritol 2,4-cyclodiphosphate (ME-CPP) with a corresponding release of cytidine 5-monophosphate (CMP).
  Evidence for the pathway: by sequence model

Pathway: isopentenyl diphosphate biosynthesis via DXP pathway (isoprenoid biosynthesis) in Halorhodospira halophila (strain DSM 244 / SL1) (Ectothiorhodospira halophila (strain DSM 244 / SL1)).
